Organism: Homo sapiens
Source: DisGeNet, disease

Members (3):
1. EGFR, HMGA2, MDM2

Category: Multiple lipomata